SLC16A3 (Homo sapiens): relations recorded in Recon X
Pathway Commons derived these pairs by rule from the database's reactions. Any PMIDs belong to those reactions, and may not test the pair.

SLC16A3 catalyses a step that follows the step catalysed by ALDH1A1 [PMID 2296157, 6487654, 7835905, 8476015, 9425115, 9508842 and 9 more]; ALDH1A2 [PMID 2296157, 6487654, 7835905, 8476015, 9425115, 9508842 and 9 more]; ALDH1A3 [PMID 2296157, 6487654, 7835905, 8476015, 9425115, 9508842 and 9 more]; ALDH3A1 [PMID 2296157, 6487654, 7835905, 8476015, 9425115, 9508842 and 9 more]; ALDH3A2 [PMID 2296157, 6487654, 7835905, 8476015, 9425115, 9508842 and 9 more]; ALDH3B1 [PMID 2296157, 6487654, 7835905, 8476015, 9425115, 9508842 and 9 more]; ALDH3B2 [PMID 2296157, 6487654, 7835905, 8476015, 9425115, 9508842 and 9 more]; ALDH7A1 [PMID 2296157, 6487654, 7835905, 8476015, 9425115, 9508842 and 9 more]; ALDH9A1 [PMID 2296157, 6487654, 7835905, 8476015, 9425115, 9508842 and 9 more]; APRT [PMID 6014, 20958, 4383524, 4391087, 7107625, 7107626 and 13 more]; CYB5D1 [PMID 7835905, 8476015, 9425115, 9508842, 9649795, 9786900 and 5 more]; GPT [PMID 7835905, 8476015, 9425115, 9508842, 9649795, 9786900 and 5 more]; GPT2 [PMID 7835905, 8476015, 9425115, 9508842, 9649795, 9786900 and 5 more]; HAGH [PMID 7835905, 8476015, 8550579, 9425115, 9508842, 9649795 and 7 more]; HPRT1 [PMID 6014, 20958, 4383524, 4391087, 7107625, 7107626 and 13 more]; LDHA [PMID 10108, 21765, 1996957, 2440048, 3435492, 7835905 and 18 more]; LDHAL6A [PMID 10108, 21765, 1996957, 2440048, 3435492, 7835905 and 18 more]; LDHAL6B [PMID 10108, 21765, 2440048, 7835905, 8476015, 9425115 and 11 more]; LDHB [PMID 10108, 21765, 1996957, 2440048, 3435492, 7835905 and 18 more]; LDHD [PMID 7835905, 8476015, 9425115, 9508842, 9649795, 9786900 and 7 more]; ME1 [PMID 1993674, 7835905, 8476015, 9425115, 9508842, 9649795 and 5 more]; MPST [PMID 4828222, 7835905, 8476015, 9425115, 9508842, 9649795 and 5 more]; NME1 [PMID 7835905, 8476015, 8967971, 9425115, 9508842, 9649795 and 6 more]; NME1-NME2 [PMID 7835905, 8476015, 8967971, 9425115, 9508842, 9649795 and 6 more]; NME2 [PMID 7835905, 8476015, 8967971, 9425115, 9508842, 9649795 and 6 more].
SLC16A3 catalyses a step that follows the step catalysed by NME3 [PMID 7835905, 8476015, 8967971, 9425115, 9508842, 9649795 and 6 more]; NME4 [PMID 7835905, 8476015, 8967971, 9425115, 9508842, 9649795 and 6 more]; NME5 [PMID 7835905, 8476015, 8967971, 9425115, 9508842, 9649795 and 6 more]; NME6 [PMID 7835905, 8476015, 8967971, 9425115, 9508842, 9649795 and 6 more]; NME7 [PMID 7835905, 8476015, 8967971, 9425115, 9508842, 9649795 and 6 more]; PKLR [PMID 7835905, 8476015, 8967971, 9425115, 9508842, 9649795 and 6 more]; PKM [PMID 7835905, 8476015, 8967971, 9425115, 9508842, 9649795 and 6 more]; SLC16A7 [PMID 7835905, 8476015, 9425115, 9508842, 9649795, 9786900 and 5 more]; SLC7A6 [PMID 7835905, 8476015, 9425115, 9508842, 9649795, 9786900 and 4 more]; SLC7A9 [PMID 7835905, 8476015, 9425115, 9508842, 9649795, 9786900 and 6 more]; TMEM54 [PMID 7835905, 8476015, 9425115, 9508842, 9649795, 9786900 and 4 more]; UEVLD [PMID 10108, 21765, 2440048, 7835905, 8476015, 9425115 and 11 more].
SLC16A3 catalyses a step that precedes the step catalysed by APRT [PMID 6014, 20958, 4383524, 4391087, 7107625, 7107626 and 13 more]; AQP9 [PMID 7835905, 8476015, 9425115, 9508842, 9649795, 9733774 and 9 more]; CAD [PMID 6469715, 7835905, 8476015, 9425115, 9508842, 9649795 and 6 more]; CYB5D1 [PMID 7835905, 8476015, 9425115, 9508842, 9649795, 9786900 and 7 more]; CYP2E1 [PMID 1537826, 7835905, 8476015, 8853285, 9425115, 9508842 and 7 more]; GPT [PMID 7835905, 8476015, 9425115, 9508842, 9649795, 9786900 and 5 more]; GPT2 [PMID 7835905, 8476015, 9425115, 9508842, 9649795, 9786900 and 5 more]; HPRT1 [PMID 6014, 20958, 4383524, 4391087, 7107625, 7107626 and 13 more]; LDHA [PMID 10108, 21765, 2440048, 7835905, 8476015, 9425115 and 11 more]; LDHAL6A [PMID 10108, 21765, 2440048, 7835905, 8476015, 9425115 and 11 more]; LDHAL6B [PMID 10108, 21765, 2440048, 7835905, 8476015, 9425115 and 11 more]; LDHB [PMID 10108, 21765, 2440048, 7835905, 8476015, 9425115 and 11 more]; LDHD [PMID 7835905, 8476015, 9425115, 9508842, 9649795, 9786900 and 7 more]; NME1 [PMID 1296212, 3003500, 4762917, 4797019, 4822504, 5059882 and 13 more]; NME1-NME2 [PMID 1296212, 3003500, 4762917, 4797019, 4822504, 5059882 and 13 more]; NME2 [PMID 1296212, 3003500, 4762917, 4797019, 4822504, 5059882 and 13 more]; NME3 [PMID 1296212, 3003500, 4762917, 4797019, 4822504, 5059882 and 13 more]; NME4 [PMID 1296212, 3003500, 4762917, 4797019, 4822504, 5059882 and 13 more]; NME5 [PMID 1296212, 3003500, 4762917, 4797019, 4822504, 5059882 and 13 more]; NME6 [PMID 1296212, 3003500, 4762917, 4797019, 4822504, 5059882 and 13 more]; NME7 [PMID 1296212, 3003500, 4762917, 4797019, 4822504, 5059882 and 13 more]; PKLR [PMID 1296212, 3003500, 4762917, 4797019, 4822504, 5059882 and 13 more]; PKM [PMID 1296212, 3003500, 4762917, 4797019, 4822504, 5059882 and 13 more]; SLC16A7 [PMID 7835905, 8476015, 9425115, 9508842, 9649795, 9786900 and 5 more]; SLC7A6 [PMID 7835905, 8476015, 9425115, 9508842, 9649795, 9786900 and 4 more].
SLC16A3 catalyses a step that precedes the step catalysed by SLC7A9 [PMID 7835905, 8476015, 9425115, 9508842, 9649795, 9786900 and 6 more]; UEVLD [PMID 10108, 21765, 2440048, 7835905, 8476015, 9425115 and 11 more].
SLC16A3 controls transport of the chemical (R)-lactate [PMID 7835905, 8476015, 9425115, 9508842, 9649795, 9786900 and 5 more]; (S)-lactate [PMID 7835905, 8476015, 9425115, 9508842, 9649795, 9786900 and 6 more]; 2-hydroxybutyric acid [PMID 7835905, 8476015, 9425115, 9508842, 9649795, 9786900 and 4 more]; acetone [PMID 7835905, 8476015, 9425115, 9508842, 9649795, 9786900 and 4 more]; pyruvate [PMID 7835905, 8124722, 8476015, 9425115, 9508842, 9649795 and 13 more].